A compound

Properties:
  Formula: C16H20N2O10S2
  Exact mass: 464.0559
  Mol weight: 464.47

Pathways:
  Glucosinolate biosynthesis (map00966)

Classification:
  Glycosides > S-glycosides

Name of this compound: 4-Hydroxyglucobrassicin
KEGG compound C08422
Also called: 4-Hydroxy-3-indolylmethylglucosinolate

Cross-references:
  CAS: 83327-20-2
  PubChem: 10617
  ChEBI: 1865 62724
  KNApSAcK: C00000127
  J-GLOBAL: J390.325G
